Reaction: Alanyl-tRNA(Pro) (MNXM1099853) + diphosphate (MNXM11) + AMP (MNXM728294) = ATP (MNXM3) + alanine (MNXM733981) + a tRNAPro (MNXM90667)
Not balanced or not checked.
Compounds:
- Alanyl-tRNA(Pro) (MNXM1099853; sabiorkM:30380)
- diphosphate (MNXM11; chebi:33019), HO7P2, charge -3, SMILES [H]OP(=O)([O-])OP(=O)([O-])[O-]
- AMP (MNXM728294; chebi:456215), C10H12N5O7P, charge -2, SMILES NC1=NC=NC2=C1N=CN2[C@@H]1O[C@H](COP(=O)([O-])[O-])[C@@H](O)[C@H]1O
- ATP (MNXM3; chebi:30616), C10H12N5O13P3, charge -4, SMILES NC1=NC=NC2=C1N=CN2[C@@H]1O[C@H](COP(=O)([O-])OP(=O)([O-])OP(=O)([O-])[O-])[C@@H](O)[C@H]1O
- alanine (MNXM733981; chebi:16449), C3H7NO2, charge 0, SMILES CC(N)C(=O)O
- a tRNAPro (MNXM90667; metacycM:PRO-tRNAs), C28H34N11O21P3*, charge -3, SMILES [*]OP(=O)([O-])OC[C@H]1O[C@@H](N2C=CC(N)=NC2=O)[C@H](O)[C@@H]1OP(=O)([O-])OC[C@H]1O[C@@H](N2C=CC(N)=NC2=O)[C@H](O)[C@@H]1OP(=O)([O-])OC[C@H]1O[C@@H](N2C=NC3=C(N)N=CN=C32)[C@H](O)[C@@H]1O

The same reaction in each source database:
- SABIO-RK: ATP + Alanine + tRNA(Pro) = Diphosphate + AMP + Alanyl-tRNA(Pro)

Names: proline--tRNA ligase
EC numbers: 6.1.1.15 (proline--tRNA ligase)
Source identifiers: SABIO-RK 14513
MetaNetX MNXR172371
